7,8-dihydroneopterin triphosphate biosynthesis in Rickettsia peacockii (strain Rustic)

Class: Cofactor biosynthesis

Sub-pathway: 7,8-dihydroneopterin triphosphate from GTP
Step 1 of 1: GTP cyclohydrolase 1, gene folE (RPR_05900), UniProt C4K2D8, EC 3.5.4.16
  GTP + H2O = 7,8-dihydroneopterin 3'-triphosphate + formate + H(+) [RHEA:17473]
  Evidence for the pathway: by sequence model
